Reaction: H2O + Benzyloxycarbonyl-Ala-Ala-Ala-p-nitroanilide <-> Ala-p-nitroanilide + Benzyloxycarbonyl-Ala-Ala (SABIO-RK)
MetaNetX Reaction: MNXR132271

Bacillus subtilis: subtilisin (EC 3.4.21.62).
  - H2O + Benzyloxycarbonyl-Ala-Ala-Ala-p-nitroanilide => Benzyloxycarbonyl-Ala-Ala + Ala-p-nitroanilide; rate law Michaelis-Menten; pH 8.5, 25 °C; kcat 16.7 s^-1, Km(Benzyloxycarbonyl-Ala-Ala-Ala-p-nitroanilide) 6.93e-05 M, kcat/Km(Benzyloxycarbonyl-Ala-Ala-Ala-p-nitroanilide) 2.41e+05 M^-1 s^-1